Pathway figure: Peritoneal and hematogenous metastases of ovarian cancer cells are both controlled by the p90RSK through a self-reinforcing cell autonomous mechanism
Paper: Peritoneal and hematogenous metastases of ovarian cancer cells are both controlled by the p90RSK through a self-reinforcing cell autonomous mechanism. Erica Torchiaro, et al. Oncotarget. 2016 Jan 5;7(1):712-728. PMC4808028, Figure 9
Possible Homo sapiens genes, matched automatically to the figure's text: FN1, LAP, LTBP1

Caption: The p90RSK encoded by RSK1 or RSK2 is activated downstream the RAS-ERK/MAPK pathway, which could be activated by growth factor, such as HGF that stimulates the Met tyrosine kinase receptor. Activated RSK1/RSK2 kinases drive the phosphorylation of the transcription factor YB-1, which then promotes TGFβ mRNA translation and FN-1 gene transcription. FN secreted by ovarian cancer cells increases α5β1 integrin activation and enhances tumour cell adhesion, motility, and invasion. Furthermore, ligand-bound integrins stretch FN fibrils and promote the mechanical release of TGFβ from the complex composed of LTBP1 and LAP, which maintains the growth factor in a FN-bound latent form. In turn, activated TGFβ promotes FN-1 gene transcription, giving rise to a positive feedback loop.
